Semduramicin
KEGG drug group DG01222

Members:
* D05820  Semduramicin (USAN/INN)
* D01923  Semduramicin sodium (JAN/USAN)
